Organism: Mus musculus
Source: CORUM
Purification: coimmunoprecipitation
Reference: PMID 27599296

Subunits (3):
- Dock8 (dedicator of cytokinesis 8): Dedicator of cytokinesis protein 8
- Was (Wiskott-Aldrich syndrome): Wiskott-Aldrich syndrome protein homolog
- Wipf1 (WAS/WASL interacting protein family, member 1): WAS/WASL-interacting protein family member 1

Complex: Dock8-Wipf1-Was complex
DOCK8-WIP-WASp complex links T cell receptors to the actin cytoskeleton. The WASp-interacting protein (WIP) bridges DOCK8 to WASp and actin in T cells. The guanine nucleotide exchange factor activity of DOCK8 is essential for the integrity of the subcortical actin cytoskeleton as well as for TCR-driven WASp activation, F-actin assembly, immune synapse formation, actin foci formation, mechanotransduction, T cell transendothelial migration, and homing to lymph nodes, all of which also depend on WASp. The results indicate that DOCK8 and WASp are in the same signaling pathway that links TCRs to the actin cytoskeleton in TCR-driven actin assembly. DOCK8 binds to and colocalizes constitutively with WIP and WASp in T cells. WIP bridges DOCK8 to actin. DOCK8 GEF activity mediates TCR-driven WASp activation. DOCK8 is essential for TCR-driven actin foci formation and mechanotransduction.
Synonyms: Dock8-Wip-Wasp complex
Functions: actin cytoskeleton; T cell receptor binding; cytokinesis; immunological synapse formation; T cell migration
Disease: Wiskott-Aldrich syndrome (WAS) is associated with mutations in the WAS protein (WASp), which plays a critical role in the initiation of T cell receptor-driven (TCR-driven) actin polymerization. The clinical phenotype of WAS includes susceptibility to infection, allergy, autoimmunity, and malignancy and overlaps with the symptoms of dedicator of cytokinesis 8 (DOCK8) deficiency, suggesting that the 2 syndromes share common pathogenic mechanisms.
